Organism: Trypanosoma brucei brucei (strain 927/4 GUTat10.1)

Member: Dihydroorotate dehydrogenase (fumarate), gene Tb927.5.3830, UniProt Q57U83, EC 1.3.98.1
  (S)-dihydroorotate + fumarate = orotate + succinate [RHEA:30059]
  Cofactors: FMN
  Location: Cytoplasm
  Function: Catalyzes the conversion of dihydroorotate to orotate with fumarate as the electron acceptor. Molecular oxygen can replace fumarate in vitro.

Pathway: UMP biosynthesis via de novo pathway (pyrimidine metabolism) in Trypanosoma brucei brucei (strain 927/4 GUTat10.1).
